Text mining of the figure suggests these Homo sapiens genes: CD47, NOTCH4, NOTCH1

Caption: Therapeutic landscape of stemness pathway inhibition and immunotherapy combinations. Note: The stem-like state of bCSCs is sustained by multiple core signaling pathways, including Wnt/β-catenin, Notch1/4-Jagged1, ALDH, and the PI3K/Akt axis. Representative inhibitors targeting these pathways have been developed, such as the Porcupine inhibitor LGK974, the β-catenin-CBP disruptor PRI-724, Notch inhibitors RO4929097 and Notch4 ADC, ALDH inhibitors DEAB and DIMATE, and the PI3Kα inhibitor alpelisib. Several of these agents have entered clinical trials or received approval for specific indications. Studies have demonstrated that combining pathway inhibitors with immune checkpoint blockades or STING agonists can markedly enhance T-cell infiltration and cytotoxic activity, while reshaping the tumor immune microenvironment. This integrative strategy offers a promising avenue for precision targeting of bCSC-driven resistance. Abbreviations: ARG1: Arginase 1; PD-L1: Programmed Death-Ligand 1; TNF-α: Tumor Necrosis Factor Alpha; NK: Natural Killer Cell; MDSC: Myeloid-Derived Suppressor Cell; TAM: Tumor-Associated Macrophage. (Figure created by BioRender)
Paper: From State, Pathway, to Niche: The Ternary Network of Breast Cancer Stem-like Cells Driving Tumor Progression and Combination Therapy Prospects. Sitong Man, et al. Biomolecules. 2026 May;16(5). PMC13204744, F8
Pathway figure: Therapeutic landscape of stemness pathway inhibition and immunotherapy combinations
